Organism: Brucella abortus (strain S19)

Member: Elongation factor P, gene efp (BAbS19_I16090), UniProt B2S7E6
  Location: Cytoplasm
  Function: Involved in peptide bond synthesis. Stimulates efficient translation and peptide-bond synthesis on native or reconstituted 70S ribosomes in vitro. Probably functions indirectly by altering the affinity of the ribosome for aminoacyl-tRNA, thus increasing their reactivity as acceptors for peptidyl transferase.
  Evidence for the pathway: by sequence model

Pathway: polypeptide chain elongation (protein biosynthesis) in Brucella abortus (strain S19).
